MNXR120509: reaction in the MetaNetX namespace

Reaction: NAD(P) (MNXM137) + dimeric rubrofusarin-9-hydroxyrubrofusarin (MNXM164736) + H2O (WATER) = NAD(P)H (MNXM162231) + dimeric rubrofusarin (MNXM164735) + O2 (MNXM735438)
Not balanced or not checked.
Compounds:
- NAD(P) (MNXM137; metacycM:NAD-P-OR-NOP), C21H25N7O14P2*, charge -1, SMILES [*]O[C@@H]1[C@H](O)[C@@H](COP(=O)([O-])OP(=O)([O-])OC[C@H]2O[C@@H]([N+]3=CC=CC(C(N)=O)=C3)[C@H](O)[C@@H]2O)O[C@H]1N1C=NC2=C(N)N=CN=C21
- dimeric rubrofusarin-9-hydroxyrubrofusarin (MNXM164736; metacycM:CPD-18247), C30H22O11, charge 0, SMILES COC1=CC2=CC3=C(C(=O)C=C(C)O3)C(O)=C2C(O)=C1C1=C(O)C2=C(O)C3=C(C=C2C(O)=C1OC)OC(C)=CC3=O
- H2O (WATER; mnx:WATER), H2O, charge 0, SMILES [H]O[H]
- NAD(P)H (MNXM162231; metacycM:NADH-P-OR-NOP), C21H26N7O14P2*, charge -2, SMILES [*]O[C@@H]1[C@H](O)[C@@H](COP(=O)([O-])OP(=O)([O-])OC[C@H]2O[C@@H](N3C=CCC(C(N)=O)=C3)[C@H](O)[C@@H]2O)O[C@H]1N1C=NC2=C1N=CN=C2N
- dimeric rubrofusarin (MNXM164735; metacycM:CPD-18246), C30H22O10, charge 0, SMILES COC1=CC2=CC3=C(C(=O)C=C(C)O3)C(O)=C2C(O)=C1C1=C(O)C2=C(O)C3=C(C=C2C=C1OC)OC(C)=CC3=O
- O2 (MNXM735438; chebi:15379), O2, charge 0, SMILES O=O
EC numbers: 1.14.13

The same reaction in each source database:
- MetaCyc RXN-16928: dimeric rubrofusarin + NAD(P)H + H+ + dioxygen => dimeric rubrofusarin-9-hydroxyrubrofusarin + NAD(P)+ + H2O
- ModelSEED rxn45630: O2 + H+ + NADH-P-OR-NOP + dimeric rubrofusarin = H2O + NAD-P-OR-NOP + dimeric rubrofusarin-9-hydroxyrubrofusarin
